Target: ITGA2
Organism: Homo sapiens
Identifier: P17301
Protein name: Integrin alpha-2

Regulation collected from pathway and interaction resources:
COL1A1 (Collagen alpha-1(I) chain) activates ITGA2 [CellTalkDB, ELM, EMBRACE, Fantom5, HINT, HPMR, HPRD, KEGG, Ramilowski2015, STRING, Wang, connectomeDB2020, iTALK; PMID 7688313, 10617582, 11359786, 11856343, 2156854]
COL4A1 (Collagen alpha-1(IV) chain) activates ITGA2 [CellTalkDB, ELM, EMBRACE, Fantom5, STRING, Wang, iTALK; PMID 10381815, 10617582, 15647274, 23922814]
COL8A1 (Collagen alpha-1(VIII) chain) acts on ITGA2 [CellTalkDB, Cellinker, EMBRACE, Fantom5, HINT, HPRD, Ramilowski2015, SPIKE, connectomeDB2020, iTALK; PMID 12482545, 10666376, 11, 16713569]
MMP1 (Interstitial collagenase) acts on ITGA2 [BioGRID, CellTalkDB, Cellinker, Fantom5, HINT, HPRD, Ramilowski2015, STRING, connectomeDB2020, iTALK; PMID 11359774, 11359786, 11]
COL1A2 (Collagen alpha-2(I) chain) activates ITGA2 [CellTalkDB, EMBRACE, Fantom5, HPRD, Ramilowski2015, SPIKE, STRING, Wang, connectomeDB2020, iTALK; PMID 2156854, 17485091]
COL2A1 (Collagen alpha-1(II) chain) activates ITGA2 [CellTalkDB, ELM, EMBRACE, Fantom5, HPMR, Ramilowski2015, STRING, Wang, connectomeDB2020, iTALK; PMID 7688313, 23922814]
CHAD (Chondroadherin) activates ITGA2 [CellTalkDB, EMBRACE, Fantom5, HPMR, Ramilowski2015, Wang, connectomeDB2020, iTALK; PMID 9281592]
COL11A1 (Collagen alpha-1(XI) chain) activates ITGA2 [CellTalkDB, EMBRACE, Fantom5, STRING, Wang, iTALK; PMID 32196115]
COL3A1 (Collagen alpha-1(III) chain) activates ITGA2 [CellTalkDB, EMBRACE, Fantom5, STRING, Wang, iTALK; PMID 14970208]
COL4A3 (Collagen alpha-3(IV) chain) acts on ITGA2 [CellTalkDB, EMBRACE, Fantom5, STRING, iTALK; PMID 32196115]
COL4A4 (Collagen alpha-4(IV) chain) activates ITGA2 [CellTalkDB, EMBRACE, Fantom5, STRING, Wang, iTALK; PMID 32196115]
COL4A5 (Collagen alpha-5(IV) chain) acts on ITGA2 [CellTalkDB, Fantom5, STRING, iTALK; PMID 32196115]
COL4A6 (Collagen alpha-6(IV) chain) activates ITGA2 [CellTalkDB, Fantom5, STRING, Wang, iTALK; PMID 32196115]
COL6A1 (Collagen alpha-1(VI) chain) activates ITGA2 [CellTalkDB, EMBRACE, Fantom5, STRING, Wang, iTALK; PMID 32196115]
COL6A2 (Collagen alpha-2(VI) chain) activates ITGA2 [CellTalkDB, Fantom5, STRING, Wang, iTALK; PMID 32196115]
COL6A3 (Collagen alpha-3(VI) chain) activates ITGA2 [CellTalkDB, Fantom5, STRING, Wang, iTALK; PMID 32196115]
COL7A1 (Collagen alpha-1(VII) chain) acts on ITGA2 [CellTalkDB, EMBRACE, Fantom5, STRING, iTALK; PMID 32196115]
CSK (Tyrosine-protein kinase CSK) activates ITGA2 [Adhesome; PMID 10592173]
FN1 (Fibronectin) activates ITGA2 [CellTalkDB, EMBRACE, Fantom5, HPMR, Ramilowski2015, STRING, Wang, connectomeDB2020, iTALK; PMID 7688313]
GP6 (Platelet glycoprotein VI) acts on ITGA2 [Cellinker; PMID 19286885]
HSPG2 (Basement membrane-specific heparan sulfate proteoglycan core protein) activates ITGA2 [CellTalkDB, Cellinker, Fantom5, HPRD, KEGG, Ramilowski2015, connectomeDB2020, iTALK; PMID 15240572]
LAMA1 (Laminin subunit alpha-1) activates ITGA2 [CellTalkDB, EMBRACE, Fantom5, HPRD, Ramilowski2015, STRING, Wang, connectomeDB2020, iTALK; PMID 9688542]
LAMA2 (Laminin subunit alpha-2) activates ITGA2 [CellTalkDB, EMBRACE, Fantom5, STRING, Wang, iTALK; PMID 32196115]
LAMA5 (Laminin subunit alpha-5) activates ITGA2 [CellTalkDB, EMBRACE, Fantom5, STRING, Wang, iTALK; PMID 32196115]
LAMB1 (Laminin subunit beta-1) activates ITGA2 [CellTalkDB, EMBRACE, Fantom5, STRING, Wang, iTALK; PMID 32196115]
LAMB3 (Laminin subunit beta-3) activates ITGA2 [CellTalkDB, EMBRACE, Fantom5, STRING, Wang, iTALK; PMID 32196115]
LAMC1 (Laminin subunit gamma-1) activates ITGA2 [CellTalkDB, Fantom5, STRING, Wang, iTALK; PMID 32196115]
LAMC2 (Laminin subunit gamma-2) activates ITGA2 [CellTalkDB, Fantom5, STRING, Wang, iTALK; PMID 32196115]
LAMC3 (Laminin subunit gamma-3) activates ITGA2 [CellTalkDB, EMBRACE, Fantom5, STRING, Wang, iTALK; PMID 32196115]
MET (Hepatocyte growth factor receptor) acts on ITGA2 [Cellinker; PMID 28536399]
VEGFD (Vascular endothelial growth factor D) acts on ITGA2 [CellTalkDB, Fantom5, STRING, iTALK; PMID 32196115]
Signalling regulators without a cited paper, each inhibits ITGA2: CBL [Wang]
Signalling regulators without a cited paper, each activates ITGA2: COL11A2, COL4A2, COL5A1, COL5A2, COL5A3, COL6A6, COMP, IBSP, LAMA3, LAMA4, LAMB2, LAMB4, RELN, SPP1, THBS1, THBS2, THBS3, THBS4, TNN, TNR, TNXB, VTN, VWF [Wang]; DUSP18 [Fantom5, HPMR, Wang, iTALK]; TNC [CellTalkDB, EMBRACE, Fantom5, STRING, Wang, iTALK]
Signalling regulators without a cited paper, each acts on ITGA2: STK4 [PhosphoSite]
SP1 (Transcription factor Sp1) induces transcription of ITGA2 [DoRothEA-A, ExTRI, HTRI, HTRIdb, RegNetwork, TFactS, TRED, TRRUST, DoRothEA confidence A; PMID 11238113, 11313353, 20090957, 8887648]
SP3 (Transcription factor Sp3) induces transcription of ITGA2 [DoRothEA-A, HTRI, HTRIdb, TRRUST, DoRothEA confidence A; PMID 11238113, 8887648]
ESR1 (Estrogen receptor) induces transcription of ITGA2 [DoRothEA-A, HTRIdb, PAZAR, RegNetwork, TRED, DoRothEA confidence A; PMID 18414489]
FOXP3 (Forkhead box protein P3) regulates transcription of ITGA2 [HTRIdb; PMID 20554955]
Transcription factors without a cited paper, each regulates transcription of ITGA2: CEBPA [PAZAR, RegNetwork, TRED, DoRothEA confidence A]
Phosphorylation at Ser1180 by STK4 [PhosphoSite]
Binding partners, no direction known: CD47 [Adhesome, HINT, MPPI, Wang; PMID 9529384, 10397731]; CD9 [HINT, HPRD, MPPI; PMID 9812906, 9813091]; CIB1 [Adhesome, SPIKE; PMID 16582881]; FHL2 [Adhesome, DIP, Wang; PMID 10906324]; ITGA2 [HINT, HPRD; PMID 14681217, 23922814, 28704364, 29440721, 9353312]; ITGB1 [Adhesome, DIP, HINT, HPRD, IntAct, Lit-BM-17, SPIKE, Wang; PMID 11668187, 21947080, 8846021, 10397731, 14681217, 3546305, 1690718, 1693624, 17145710]; SHARPIN [Adhesome, IntAct, Lit-BM-17; PMID 21947080]; TLN1 [Adhesome, Wang; PMID 18840708]

Intercellular roles and location: adhesion, cell adhesion, cell surface, extracellular, intracellular, matrix adhesion, plasma membrane, plasma membrane transmembrane, receptor, transmembrane, transmembrane predicted